Pathway figure: Schematic presentation of the molecular and blood pressure responses elicited by peripheral NMDAR activation
Paper: N-Methyl-D-Aspartate Receptor Signaling and Function in Cardiovascular Tissues. Marie A. McGee, et al. J Cardiovasc Pharmacol. ;68(2):97-105. PMC4980173, Figure 1
Text mining of the figure suggests these Homo sapiens genes: GRIN2A, PRKCG, PRKCI, PRKCE, PRKCD, PRKCH, GRIN1, PRKCB, NOS1, GRIN3B, GRIN2C, GRIN2D, AKT2, GRIN2B, PRKD3, PRKCA, PIK3CD, AKT1, GRIN3A, PIK3CG, AKT3, PIK3CB, AP5B1, PIK3R3, PRKCZ, PIK3R5, PIK3R6, PRKCQ, PIK3CA, PIK3R4

Caption: Schematic presentation of the molecular and blood pressure responses elicited by peripheral NMDAR activation. This model is based on our reported findings in male conscious Sprague-Dawley rats.,, The peripheral NMDAR can be activated by its ligands, glutamate or NMDA. NMDAR blockade with antagonists, AP-5 or ethanol attenuates peripheral NMDAR-mediated cardiovascular responses. Following activation, Ca2+ influx occurs and multiple signaling cascades are triggered: 1) PI3K-Akt signaling, 2) NOX activation and 3) PKC activation. PI3K-Akt signaling increased nNOS phosphorylation leading to NO generation, which in turn contributes to ROS generation within the vasculature and vasoconstriction. This signaling is inhibited at multiple points within the pathway by either PI3K inhibitor, wortmannin or nitric oxide synthase (NOS) inhibitors, N (ω)-propyl-L-arginine (NPLA) or N(ω)-nitro-L-arginine methyl ester (L-NAME). Peripheral NMDAR activation also activates NOX leading to ROS generation and vasoconstriction; nonspecific NOX inhibitor, apocynin attenuates these responses. Activation of PKC mediates the phosphorylation of NOS leading to NO generation, which contribute to downstream ROS generation and vasoconstriction. Inhibition of PKC with chelerythrine reduces vascular NO and ROS generation and NOX activation as well as the pressor response elicited by peripheral NMDAR activation.
